Pathway: IMP biosynthesis via de novo pathway
Organism: Lactobacillus acidophilus (strain ATCC 700396 / NCK56 / N2 / NCFM)

Class: Purine metabolism

Sub-pathway: 5-amino-1-(5-phospho-D-ribosyl)imidazole from N(2)-formyl-N(1)-(5-phospho-D-ribosyl)glycinamide
Step 1 of 2: Phosphoribosylformylglycinamidine synthase subunit PurL, gene purL (LBA1556), UniProt Q5FIV1, EC 6.3.5.3
  N(2)-formyl-N(1)-(5-phospho-beta-D-ribosyl)glycinamide + L-glutamine + ATP + H2O = 2-formamido-N(1)-(5-O-phospho-beta-D-ribosyl)acetamidine + L-glutamate + ADP + phosphate + H(+) [RHEA:17129]
  Location: Cytoplasm
  Function: Part of the phosphoribosylformylglycinamidine synthase complex involved in the purines biosynthetic pathway. Catalyzes the ATP-dependent conversion of formylglycinamide ribonucleotide (FGAR) and glutamine to yield formylglycinamidine ribonucleotide (FGAM) and glutamate. The FGAM synthase complex is composed of three subunits. PurQ produces an ammonia molecule by converting glutamine to glutamate. PurL transfers the ammonia molecule to FGAR to form FGAM in an ATP-dependent manner. PurS interacts with PurQ and PurL and is thought to assist in the transfer of the ammonia molecule from PurQ to PurL.
  Evidence for the pathway: by sequence model
Step 1 of 2: Phosphoribosylformylglycinamidine synthase subunit PurQ, gene purQ (LBA1557), UniProt Q5FIV0, EC 6.3.5.3, 3.5.1.2
  N(2)-formyl-N(1)-(5-phospho-beta-D-ribosyl)glycinamide + L-glutamine + ATP + H2O = 2-formamido-N(1)-(5-O-phospho-beta-D-ribosyl)acetamidine + L-glutamate + ADP + phosphate + H(+) [RHEA:17129]
  L-glutamine + H2O = L-glutamate + NH4(+) [RHEA:15889]
  Location: Cytoplasm
  Function: Part of the phosphoribosylformylglycinamidine synthase complex involved in the purines biosynthetic pathway. Catalyzes the ATP-dependent conversion of formylglycinamide ribonucleotide (FGAR) and glutamine to yield formylglycinamidine ribonucleotide (FGAM) and glutamate. The FGAM synthase complex is composed of three subunits. PurQ produces an ammonia molecule by converting glutamine to glutamate. PurL transfers the ammonia molecule to FGAR to form FGAM in an ATP-dependent manner. PurS interacts with PurQ and PurL and is thought to assist in the transfer of the ammonia molecule from PurQ to PurL.
  Evidence for the pathway: by sequence model
Step 2 of 2: Phosphoribosylformylglycinamidine cyclo-ligase, gene purM (LBA1554), UniProt Q5FIV3, EC 6.3.3.1
  2-formamido-N(1)-(5-O-phospho-beta-D-ribosyl)acetamidine + ATP = 5-amino-1-(5-phospho-beta-D-ribosyl)imidazole + ADP + phosphate + H(+) [RHEA:23032]
  Location: Cytoplasm
  Evidence for the pathway: by sequence model

Sub-pathway: 5-formamido-1-(5-phospho-D-ribosyl)imidazole-4-carboxamide from 5-amino-1-(5-phospho-D-ribosyl)imidazole-4-carboxamide (10-formyl THF route)
Step 1 of 1: Bifunctional purine biosynthesis protein PurH, gene purH (LBA1552), UniProt Q5FIV5, EC 2.1.2.3, 3.5.4.10
  (6R)-10-formyltetrahydrofolate + 5-amino-1-(5-phospho-beta-D-ribosyl)imidazole-4-carboxamide = 5-formamido-1-(5-phospho-D-ribosyl)imidazole-4-carboxamide + (6S)-5,6,7,8-tetrahydrofolate [RHEA:22192]
  IMP + H2O = 5-formamido-1-(5-phospho-D-ribosyl)imidazole-4-carboxamide [RHEA:18445]
  Evidence for the pathway: by sequence model

Sub-pathway: IMP from 5-formamido-1-(5-phospho-D-ribosyl)imidazole-4-carboxamide
Step 1 of 1: Bifunctional purine biosynthesis protein PurH, gene purH (LBA1552), UniProt Q5FIV5, EC 2.1.2.3, 3.5.4.10
  (6R)-10-formyltetrahydrofolate + 5-amino-1-(5-phospho-beta-D-ribosyl)imidazole-4-carboxamide = 5-formamido-1-(5-phospho-D-ribosyl)imidazole-4-carboxamide + (6S)-5,6,7,8-tetrahydrofolate [RHEA:22192]
  IMP + H2O = 5-formamido-1-(5-phospho-D-ribosyl)imidazole-4-carboxamide [RHEA:18445]
  Evidence for the pathway: by sequence model
